Organism: Homo sapiens

Complexes listed under this subunit:
1. [this subunit] x3 [PDB; PDB:4nyh]

Subunit: DUSP11